RHEA:60652: an N-(acyl)-sphingosylphosphocholine = an N-(acyl)-sphingosyl-1,3-cyclic phosphate + choline

Left side:
- an N-(acyl)-sphingosylphosphocholine [sphingomyelin]: CHEBI:64583; formula C9H19N2O6PR2, charge 0; SMILES [1*][C@@H](O)[C@H](COP(=O)([O-])OCC[N+](C)(C)C)NC([2*])=O
Right side:
- an N-(acyl)-sphingosyl-1,3-cyclic phosphate [N-(acyl)-sphingosyl-1,3-cyclicphosphate(1−)]: CHEBI:143892; formula C4H5NO5PR2, charge -1; SMILES [1*][C@H]1OP(=O)([O-])OC[C@@H]1NC([2*])=O
- choline: CHEBI:15354; formula C5H14NO, charge 1; SMILES C[N+](C)(C)CCO
Reaction SMILES (left to right): [1*][C@@H](O)[C@H](COP(=O)([O-])OCC[N+](C)(C)C)NC([2*])=O>>[1*][C@H]1OP(=O)([O-])OC[C@@H]1NC([2*])=O.C[N+](C)(C)CCO
Status: approved, chemically balanced.
General form of 2 reaction(s):
- N-hexanoyl-sphing-4-enine-1-phosphocholine = N-(hexanoyl)-sphing-4-enine-1,3-cyclic phosphate + choline (RHEA:60620)
- N-(dodecanoyl)-sphing-4-enine-1-phosphocholine = N-dodecanoyl-sphing-4-enine-1,3-cyclic phosphate + choline (RHEA:60636)

Enzymes curated in Swiss-Prot (219 proteins, 26 organisms):
- Loxosceles arizonica (Arizona brown spider): Dermonecrotic toxin LarSicTox-betaID1 (A0A0D4WTV1; experimental; PMID:25752604); Dermonecrotic toxin LarSicTox-alphaIB2bii (C0JAU4; by similarity); Dermonecrotic toxin LarSicTox-alphaIB2c (C0JAU6; by similarity); Dermonecrotic toxin LarSicTox-alphaIB1aii (C0JAV0; by similarity); Dermonecrotic toxin LarSicTox-alphaIB1aiii (C0JAV1; by similarity); Dermonecrotic toxin LarSicTox-alphaIB1aiv (C0JAV2; by similarity); Dermonecrotic toxin LarSicTox-alphaIB1b (C0JAW0; by similarity); Dermonecrotic toxin LarSicTox-alphaIB1c (C0JAW3; by similarity); Dermonecrotic toxin LarSicTox-alphaII1 (C0JB08; by similarity); Dermonecrotic toxin LarSicTox-alphaIII1 (C0JB09; by similarity); Dermonecrotic toxin LarSicTox-alphaIV1 (C0JB22; by similarity); Dermonecrotic toxin LarSicTox-alphaVII1 (C0JB30; by similarity); Dermonecrotic toxin LarSicTox-alphaIB1ai (Q4ZFU1; by similarity); Dermonecrotic toxin LarSicTox-alphaIB2bi (Q4ZFU2; experimental; PMID:24009677, PMID:25752604); Dermonecrotic toxin LarSicTox-alphaI-1 (Q7Z1N0; by similarity); Dermonecrotic toxin LarSicTox-alphaIB2a (Q7Z1Y7; by similarity)
- Sicarius terrosus (Cave spider): Dermonecrotic toxin StSicTox-betaIB1i (A0A0D4WV12; experimental; PMID:25752604); Dermonecrotic toxin StSicTox-betaIC1 (C0JB39; by similarity); Dermonecrotic toxin StSicTox-betaIF1 (C0JB54; by similarity)
- Hemiscorpius lepturus (Scorpion): Dermonecrotic toxin Hl-PLD1 (A0A1L4BJ98; curator inference; PMID:28335389)
- Ixodes scapularis (Black-legged tick) (Deer tick): SPH, Dermonecrotic toxin SPH (Q202J4; by similarity)
- Loxosceles aff. spinulosa (strain GJB-2008) (Recluse spider): Dermonecrotic toxin LafSicTox-betaIE2 (C0JB48; by similarity); Dermonecrotic toxin LafSicTox-betaIE1 (C0JB51; by similarity)
- Loxosceles amazonica (Recluse spider): Dermonecrotic toxin LamSicTox-alphaIC1 (C0JAZ9; by similarity); Dermonecrotic toxin LamSicTox-alphaIV1i (C0JB18; by similarity); Dermonecrotic toxin LamSicTox-alphaIV1ii (C0JB19; by similarity); Dermonecrotic toxin LamSicTox-alphaIV1iii (C0JB20; by similarity)
- Loxosceles apachea (Apache recluse spider): Dermonecrotic toxin LapSicTox-alphaIB2 (C0JAU3; by similarity); Dermonecrotic toxin LapSicTox-alphaIB1ai (C0JAV3; by similarity); Dermonecrotic toxin LapSicTox-alphaIB1aii (C0JAV4; by similarity); Dermonecrotic toxin LapSicTox-alphaIB1aiii (C0JAV5; by similarity); Dermonecrotic toxin LapSicTox-alphaIB1aiv (C0JAV6; by similarity); Dermonecrotic toxin LapSicTox-alphaIB1c (C0JAV7; by similarity); Dermonecrotic toxin LapSicTox-alphaIB1bi (C0JAV8; by similarity); Dermonecrotic toxin LapSicTox-alphaIB1b2 (C0JAV9; by similarity); Dermonecrotic toxin LapSicTox-alphaIB1b3 (C0JAW2; by similarity); Dermonecrotic toxin LapSicTox-alphaII1 (C0JB07; by similarity)
- Loxosceles boneti (North American fiddleback spider): Dermonecrotic toxin LbSicTox-alphaIB1b (P0C2K0; curator inference; PMID:15450925); Dermonecrotic toxin LbSicTox-alphaIB1a (Q5YD77; curator inference; PMID:15450925, PMID:16759681)
- Loxosceles cf. spinulosa (strain GJB-2008) (Recluse spider): Dermonecrotic toxin LcsSicTox-betaIC1 (C0JB40; by similarity)
- Loxosceles deserta (Desert recluse spider): Dermonecrotic toxin LdSicTox-alphaIB2 (C0JAU5; by similarity); Dermonecrotic toxin LdSicTox-alphaIB1bi (C0JAW4; by similarity); Dermonecrotic toxin LdSicTox-alphaIB1bii (C0JAW5; by similarity); Dermonecrotic toxin LdSicTox-alphaIB1ai (C0JAW6; by similarity); Dermonecrotic toxin LdSicTox-alphaIB1aii (C0JAW7; by similarity); Dermonecrotic toxin LdSicTox-alphaIB1aiii (C0JAW8; by similarity); Dermonecrotic toxin LdSicTox-alphaIB1aiv (C0JAW9; by similarity); Dermonecrotic toxin LdSicTox-alphaIB1av (C0JAX0; by similarity); Dermonecrotic toxin LdSicTox-alphaIB1avi (C0JAX1; by similarity); Dermonecrotic toxin LdSicTox-alphaIB3b (C0JAX2; by similarity); Dermonecrotic toxin LdSicTox-alphaIB3ai (C0JAX3; by similarity); Dermonecrotic toxin LdSicTox-alphaIB3aii (C0JAX4; by similarity); Dermonecrotic toxin LdSicTox-alphaIB3aiii (C0JAX5; by similarity); Dermonecrotic toxin LdSicTox-alphaIB3aiv (C0JAX7; by similarity); Dermonecrotic toxin LdSicTox-alphaIB3av (C0JAX9; by similarity); Dermonecrotic toxin LdSicTox-alphaIB3avi (C0JAY0; by similarity); Dermonecrotic toxin LdSicTox-alpha-1 (P0C2K1; by similarity)
- Loxosceles gaucho (Spider): Dermonecrotic toxin LgSicTox-alphaIC1 (K9USW8; curator inference; PMID:23770445); Dermonecrotic toxin LgSicTox-alphaI-1 (P0C2K2; by similarity); Dermonecrotic toxin LgSicTox-beta-LOXN1/LOXN7 (P0C2K3; by similarity); Dermonecrotic toxin LgSicTox-beta-LOXN2 (P0C2K4; by similarity); Dermonecrotic toxin LgSicTox-beta-LOXN3 (P0C2K5; by similarity); Dermonecrotic toxin LgSicTox-beta-LOXN4 (P0C2K6; by similarity); Dermonecrotic toxin LgSicTox-LOXN5 (P0C2K7; by similarity); Dermonecrotic toxin LgSicTox-LOXN6 (P0C2K8; by similarity); Dermonecrotic toxin LgSicTox-beta-LOXN8 (P0C2K9; by similarity); Dermonecrotic toxin LgSicTox-alphaI-Loxn-A (P69502; by similarity); Dermonecrotic toxin LgSicTox-alphaIA1 (Q4VDB5; by similarity)
- Loxosceles hirsuta (Recluse spider): Dermonecrotic toxin LhSicTox-alphaIA2ai (C0JAQ5; by similarity); Dermonecrotic toxin LhSicTox-alphaIA2aii (C0JAQ8; by similarity); Dermonecrotic toxin LhSicTox-alphaIA2aiii (C0JAQ9; by similarity); Dermonecrotic toxin LhSicTox-alphaIA2aiv (C0JAR0; by similarity); Dermonecrotic toxin LhSicTox-alphaIA2av (C0JAR2; by similarity); Dermonecrotic toxin LhSicTox-alphaIA2avi (C0JAR3; by similarity); Dermonecrotic toxin LhSicTox-alphaIA2avii (C0JAR7; by similarity); Dermonecrotic toxin LhSicTox-alphaIA2aviii (C0JAR8; by similarity); Dermonecrotic toxin LhSicTox-alphaIA2bi (C0JAR9; by similarity); Dermonecrotic toxin LhSicTox-alphaIA2bii (C0JAS0; by similarity); Dermonecrotic toxin LhSicTox-alphaIA2biii (C0JAS1; by similarity); Dermonecrotic toxin LhSicTox-alphaIA2biv (C0JAS2; by similarity); Dermonecrotic toxin LhSicTox-alphaIA2bv (C0JAS3; by similarity); Dermonecrotic toxin LhSicTox-alphaIA2bvi (C0JAS4; by similarity); Dermonecrotic toxin LhSicTox-alphaIA1i (C0JAT4; by similarity); Dermonecrotic toxin LhSicTox-alphaIA1ii (C0JAT5; by similarity); Dermonecrotic toxin LhSicTox-alphaIA1iii (C0JAT6; by similarity); Dermonecrotic toxin LhSicTox-alphaIA1iv (C0JAT8; by similarity); Dermonecrotic toxin LhSicTox-alphaIV1i (C0JB14; by similarity); Dermonecrotic toxin LhSicTox-alphaIV1ii (C0JB15; by similarity); Dermonecrotic toxin LhSicTox-alphaIV1iii (C0JB16; by similarity); Dermonecrotic toxin LhSicTox-alphaIV2 (C0JB17; by similarity); Dermonecrotic toxin LhSicTox-alphaVI1i (C0JB31; by similarity); Dermonecrotic toxin LhSicTox-alphaVI1ii (C0JB32; by similarity)
- Loxosceles intermedia (Brown spider): Dermonecrotic toxin LiSicTox-alphaV1 (A4USB4; curator inference; PMID:18082635); Dermonecrotic toxin LiSicTox-alphaIA2bi (B2KKV6; by similarity); Dermonecrotic toxin LiSicTox-alphaIA2bii (B2KKV7; by similarity); Dermonecrotic toxin LiSicTox-alphaIA2aiii (B2KKV8; by similarity); Dermonecrotic toxin LiSicTox-alphaII2 (B2KKW0; by similarity); Dermonecrotic toxin LiSicTox-alphaI-1 (P0C2L0; by similarity); Dermonecrotic toxin LiSicTox-alphaIA1a (P0CE80; curator inference; PMID:16581177, PMID:21590705, PMID:27233517, PMID:9790962); Dermonecrotic toxin LiSicTox-alphaIA1bi (P0CE81; curator inference; PMID:9790962); Dermonecrotic toxin LiSicTox-alphaIA1bii (P0CE82; curator inference; PMID:9790962); Dermonecrotic toxin LiSicTox-alphaIA2ai (P0CE83; curator inference; PMID:9790962); Dermonecrotic toxin LiSicTox-alphaIA2aii (P0CE84; curator inference; PMID:16581177, PMID:9790962); Dermonecrotic toxin LiSicTox-alphaIVA1 (P0DM60; curator inference; PMID:23733617); Dermonecrotic toxin LiSicTox-betaID1 (Q1W694; by similarity); Dermonecrotic toxin LiSicTox-alphaII1 (Q1W695; curator inference; PMID:17296256); Dermonecrotic toxin LiSicTox-betaIA1ii (Q27Q54; by similarity); Dermonecrotic toxin LiSicTox-betaIA1i (Q2XQ09; curator inference; PMID:16581177)
- Loxosceles laeta (South American recluse spider) (Scytodes laeta): Dermonecrotic toxin LlSicTox-alphaIII3ii (C0JB12; by similarity); Dermonecrotic toxin LlSicTox-alphaIII3iii (C0JB13; by similarity); Dermonecrotic toxin LlSicTox-alphaIV1i (C0JB23; by similarity); Dermonecrotic toxin LlSicTox-alphaIV1ii (C0JB24; by similarity); Dermonecrotic toxin LlSicTox-alphaIV2i (C0JB25; by similarity); Dermonecrotic toxin LlSicTox-alphaIV2ii (C0JB26; by similarity); Dermonecrotic toxin LlSicTox-alphaIV2iii (C0JB27; by similarity); Dermonecrotic toxin LlSicTox-alphaIV2iv (C0JB28; by similarity); Dermonecrotic toxin LlSicTox-alphaIV3 (C0JB29; by similarity); Dermonecrotic toxin (E5D3Z8; curator inference; PMID:24472346); Dermonecrotic toxin (E5D3Z9; by similarity); Dermonecrotic toxin LlSicTox-alphaIII-1 (P0C2L1; by similarity); Dermonecrotic toxin LlSicTox-alphaIII2 (Q1KY79; curator inference; PMID:16759681); Dermonecrotic toxin LlSicTox-alphaIII1ii (Q1KY80; curator inference; PMID:16759681); Dermonecrotic toxin LlSicTox-betaIA1 (Q8I912; curator inference; PMID:19249326); Dermonecrotic toxin LlSicTox-alphaIII3i (Q8I913; by similarity); Dermonecrotic toxin LlSicTox-alphaIII1i (Q8I914; curator inference; PMID:12419302, PMID:14732720)
- Loxosceles reclusa (Brown recluse spider): Dermonecrotic toxin LrSicTox-alphaIA1i (P0CE78; by similarity); Dermonecrotic toxin LrSicTox-alphaIA1ii (P0CE79; curator inference; PMID:15926888); Dermonecrotic toxin LrSicTox-alphaIB1 (Q5YD75; curator inference; PMID:16759681); Dermonecrotic toxin LrSicTox-alphaI-1 (Q7M485; by similarity)
- Loxosceles rufescens (Mediterranean recluse spider) (Scytodes rufescens): Dermonecrotic toxin LruSicTox-alphaIC1b (C0JB00; by similarity); Dermonecrotic toxin LruSicTox-alphaIC1c (C0JB01; by similarity); Dermonecrotic toxin LruSicTox-alphaIC1d (C0JB02; by similarity); Dermonecrotic toxin LruSicTox-alphaIC1a (C0JB03; by similarity); Dermonecrotic toxin LruSicTox-alphaIC2 (C0JB04; by similarity); Dermonecrotic toxin LruSicTox-alphaIV1 (C0JB21; by similarity)
- Loxosceles sabina (Tucson recluse spider): Dermonecrotic toxin LsaSicTox-alphaIB2i (C0JAU7; by similarity); Dermonecrotic toxin LsaSicTox-alphaIB2ii (C0JAU8; by similarity); Dermonecrotic toxin LsaSicTox-alphaIB2iii (C0JAU9; by similarity); Dermonecrotic toxin LsaSicTox-alphaIB1ai (C0JAY1; by similarity); Dermonecrotic toxin LsaSicTox-alphaIB1bi (C0JAY2; by similarity); Dermonecrotic toxin LsaSicTox-alphaIB1bii (C0JAY3; by similarity); Dermonecrotic toxin LsaSicTox-alphaIB1aii (C0JAY4; by similarity); Dermonecrotic toxin LsaSicTox-alphaIB1aiii (C0JAY5; by similarity); Dermonecrotic toxin LsaSicTox-alphaIB1aiv (C0JAY8; by similarity); Dermonecrotic toxin LsaSicTox-alphaIB1av (C0JAY9; by similarity); Dermonecrotic toxin LsaSicTox-alphaIB1avi (C0JAZ0; by similarity)
- Loxosceles similis (Brazilian brown spider) (Loxosceles surata): Dermonecrotic toxin LsSicTox-alphaIA1 (Q56JA9; by similarity)
- Loxosceles sp. (strain 4 GJB-2008) (Recluse spider): Dermonecrotic toxin Ls4SicTox-alphaIII1i (C0JB10; by similarity); Dermonecrotic toxin Ls4SicTox-alphaIII1ii (C0JB11; by similarity)
- Loxosceles spadicea (Recluse spider): Dermonecrotic toxin LspaSicTox-alphaIA2i (C0JAS6; by similarity); Dermonecrotic toxin LspaSicTox-alphaIA2ii (C0JAS7; by similarity); Dermonecrotic toxin LspaSicTox-alphaIA2iii (C0JAS8; by similarity); Dermonecrotic toxin LspaSicTox-alphaIA2iv (C0JAT3; by similarity); Dermonecrotic toxin LspaSicTox-alphaIA1i (C0JAT9; by similarity); Dermonecrotic toxin LspaSicTox-alphaIA1ii (C0JAU1; by similarity); Dermonecrotic toxin LspaSicTox-alphaIA1iii (C0JAU2; by similarity); Dermonecrotic toxin LspaSicTox-alphaII1 (C0JB05; by similarity)
- Loxosceles spinulosa (Recluse spider): Dermonecrotic toxin LspiSicTox-betaIE2i (C0JB41; by similarity); Dermonecrotic toxin LspiSicTox-betaIE2ii (C0JB42; by similarity); Dermonecrotic toxin LspiSicTox-betaIE2iii (C0JB43; by similarity); Dermonecrotic toxin LspiSicTox-betaIE3i (C0JB44; by similarity); Dermonecrotic toxin LspiSicTox-betaIE3ii (C0JB45; by similarity); Dermonecrotic toxin LspiSicTox-betaIE4i (C0JB46; by similarity); Dermonecrotic toxin LspiSicTox-betaIE4ii (C0JB47; by similarity); Dermonecrotic toxin LspiSicTox-betaIE1i (C0JB49; by similarity); Dermonecrotic toxin LspiSicTox-betaIE1ii (C0JB50; by similarity); Dermonecrotic toxin LspiSicTox-betaIII1 G (C0JB92; by similarity); Dermonecrotic toxin LspiSicTox-betaIII2 (C0JB93; by similarity); Dermonecrotic toxin LspiSicTox-betaIII1 B (C0JB94; by similarity)
- Loxosceles variegata (Recluse spider): Dermonecrotic toxin LvSicTox-alphaIC1ai (C0JAZ1; by similarity); Dermonecrotic toxin LvSicTox-alphaIC1aii (C0JAZ2; by similarity); Dermonecrotic toxin LvSicTox-alphaIC1aiii (C0JAZ3; by similarity); Dermonecrotic toxin LvSicTox-alphaIC1bi (C0JAZ4; by similarity); Dermonecrotic toxin LvSicTox-alphaIC1bii (C0JAZ5; by similarity); Dermonecrotic toxin LvSicTox-alphaIC1biii (C0JAZ6; by similarity); Dermonecrotic toxin LvSicTox-alphaIC1biv (C0JAZ7; by similarity); Dermonecrotic toxin LvSicTox-alphaIC1bv (C0JAZ8; by similarity); Dermonecrotic toxin LvSicTox-alphaII1 (C0JB06; by similarity)
- Sicarius albospinosus (Six-eyed crab spider) (Hexophthalma albospinosa): Dermonecrotic toxin SaSicTox-betaIIB1 (C0JB91; by similarity)
- Sicarius cf. damarensis (strain GJB-2008) (Six-eyed sand spider): Dermonecrotic toxin SdSicTox-betaIF1 (C0JB55; by similarity); Dermonecrotic toxin SdSicTox-betaIIB1bi (C0JB71; by similarity); Dermonecrotic toxin SdSicTox-betaIIB1bii (C0JB72; by similarity); Dermonecrotic toxin SdSicTox-betaIIB1biii (C0JB73; by similarity); Dermonecrotic toxin SdSicTox-betaIIB1biv (C0JB74; by similarity); Dermonecrotic toxin SdSicTox-betaIIB1bv (C0JB75; by similarity); Dermonecrotic toxin SdSicTox-betaIIB1ai (C0JB76; by similarity); Dermonecrotic toxin SdSicTox-betaIIB1aii (C0JB77; by similarity); Dermonecrotic toxin SdSicTox-betaIIB1aiii (C0JB78; by similarity); Dermonecrotic toxin SdSicTox-betaIIB1ai (C0JB79; by similarity); Dermonecrotic toxin SdSicTox-betaIIB1bvi (C0JB80; by similarity); Dermonecrotic toxin SdSicTox-betaIIB1bvii (C0JB81; by similarity); Dermonecrotic toxin SdSicTox-betaIIB1bviii (C0JB82; by similarity); Dermonecrotic toxin SdSicTox-betaIIB1bix (C0JB83; by similarity); Dermonecrotic toxin SdSicTox-betaIIB1bx (C0JB84; by similarity); Dermonecrotic toxin SdSicTox-betaIIB1bxi (C0JB85; by similarity); Dermonecrotic toxin SdSicTox-betaIIB1bxii (C0JB86; by similarity); Dermonecrotic toxin SdSicTox-betaIIB1bxiii (C0JB87; by similarity); Dermonecrotic toxin SdSicTox-betaIIB1bxiv (C0JB88; by similarity); Dermonecrotic toxin SdSicTox-betaIIB2i (C0JB89; by similarity); Dermonecrotic toxin SdSicTox-betaIIB2ii (C0JB90; by similarity)
- Sicarius patagonicus (Six-eyed sand spider): Dermonecrotic toxin SpaSicTox-betaIF1 (C0JB52; by similarity); Dermonecrotic toxin SpaSicTox-betaIIA1 (C0JB68; by similarity); Dermonecrotic toxin SpaSicTox-betaIIA2 (C0JB69; by similarity); Dermonecrotic toxin SpaSicTox-betaIIA3 (C0JB70; by similarity)
- Sicarius peruensis (Six-eyed sand spider) (Thomisoides peruensis): Dermonecrotic toxin SpeSicTox-betaIB3 (C0JB33; by similarity); Dermonecrotic toxin SpeSicTox-betaIB4 (C0JB34; by similarity); Dermonecrotic toxin SpeSicTox-betaIB1a (C0JB35; by similarity); Dermonecrotic toxin SpeSicTox-betaIB1b (C0JB36; by similarity); Dermonecrotic toxin SpeSicTox-betaIB2a (C0JB37; by similarity); Dermonecrotic toxin SpeSicTox-betaIB2b (C0JB38; by similarity); Dermonecrotic toxin SpeSicTox-betaIF1 (C0JB53; by similarity); Dermonecrotic toxin SpeSicTox-betaIIA3i (C0JB56; by similarity); Dermonecrotic toxin SpeSicTox-betaIIA3ii (C0JB57; by similarity); Dermonecrotic toxin SpeSicTox-betaIIA2ii (C0JB58; by similarity); Dermonecrotic toxin SpeSicTox-betaIIA2i (C0JB60; by similarity); Dermonecrotic toxin SpeSicTox-betaIIA2iii (C0JB61; by similarity); Dermonecrotic toxin SpeSicTox-betaIIA2iv (C0JB62; by similarity); Dermonecrotic toxin SpeSicTox-betaIIA2v (C0JB65; by similarity); Dermonecrotic toxin SpeSicTox-betaIIA1 (C0JB67; by similarity)

Literature: PMID:25752604
